Organism: Arabidopsis thaliana
Source: PlantGSEA

Genes (54):
- AR781 (AR781, pheromone receptor-like protein (DUF1645))
- AT1G01180 (S-adenosyl-L-methionine-dependent methyltransferases superfamily protein)
- AT1G26380 (FAD-binding Berberine family protein)
- AT1G26410 (FAD-binding Berberine family protein)
- AT1G51250 (Plant self-incompatibility protein S1 family)
- AT1G67105 (ncRNA)
- AT1G78460 (SOUL heme-binding family protein)
- AT1G78850 (D-mannose binding lectin protein with Apple-like carbohydrate-binding domain-containing protein)
- AT2G39400 (alpha/beta-Hydrolases superfamily protein)
- AT2G43590 (Chitinase family protein)
- AT2G47050 (Plant invertase/pectin methylesterase inhibitor superfamily protein)
- AT3G01270 (Pectate lyase family protein)
- AT3G01345 (uncharacterized protein)
- AT3G07820 (Pectin lyase-like superfamily protein)
- AT3G07850 (Pectin lyase-like superfamily protein)
- AT3G14040 (Pectin lyase-like superfamily protein)
- AT3G16530 (Legume lectin family protein)
- AT3G17060 (Pectin lyase-like superfamily protein)
- AT3G28830 (mucin-like protein, putative (DUF1216))
- AT3G44810 (F-box family protein)
- AT4G02250 (Plant invertase/pectin methylesterase inhibitor superfamily protein)
- AT4G04077 (ncRNA)
- AT4G20860 (FAD-binding Berberine family protein)
- AT4G39130 (Dehydrin family protein)
- AT5G07410 (Pectin lyase-like superfamily protein)
- AT5G15110 (Pectate lyase family protein)
- AT5G18470 (Curculin-like (mannose-binding) lectin family protein)
- AT5G26010 (Protein phosphatase 2C family protein)
- AT5G28690 (carboxylate clamp-TPR protein (DUF1685))
- AT5G39880 (uncharacterized protein)
- AT5G53742 (egg cell-secreted-like protein (DUF1278))
- AT5G61720 (hypothetical protein (DUF1216))
- CYP71A18 (cytochrome P450, family 71, subfamily A, polypeptide 18)
- CYP71B3 (cytochrome P450, family 71, subfamily B, polypeptide 3)
- CYP72A8 (cytochrome P450, family 72, subfamily A, polypeptide 8)
- DMP1 (transmembrane protein, putative (DUF679 domain membrane protein 1))
- ERF-1 (ethylene responsive element binding factor 1)
- ERF1 (ethylene response factor 1)
- FUR1 (Major facilitator superfamily protein)
- GSTF6 (glutathione S-transferase 6)
- GSTF7 (glutathione S-transferase 7)
- GSTU12 (glutathione S-transferase TAU 12)
- IGMT4 (O-methyltransferase family protein)
- JAZ10 (jasmonate-zim-domain protein 10)
- LECRKA4.2 (lectin receptor kinase a4.1)
- MAPKKK19 (mitogen-activated protein kinase kinase kinase 19)
- PDF1.4 (defensin-like protein)
- PGA4 (polygalacturonase 4)
- PGIP1 (polygalacturonase inhibiting protein 1)
- PMAT2 (HXXXD-type acyl-transferase family protein)
- PMEI1 (pectin methylesterase inhibitor 1)
- VGDH1 (Plant invertase/pectin methylesterase inhibitor superfamily)
- VGDH2 (VANGUARD-like protein)
- XTH11 (xyloglucan endotransglucosylase/hydrolase 11)

Downregulated genes in only aba2 mutant dry seeds (Table S3 PubmedID:20088898)

Set: OKAMOTO_ONLY-ABA2-MUTANT_DRY-SEED_DN
The phytohormone abscisic acid (ABA) plays important roles in the induction and maintenance of seed dormancy. Although application of exogenous ABA inhibits germination, the effects of exogenous ABA on ABA-mediated gene transcription differ from those of endogenous ABA. To understand how endogenous ABA regulates the transcriptomes in seeds, we performed comprehensive expression analyses using whole-genome Affymetrix tiling arrays in two ABA metabolism mutants ¨C an ABA-deficient mutant (aba2) and an ABA over-accumulation mutant (cyp707a1a2a3?triple mutant). Hierarchical clustering and principal components analyses showed that differences in endogenous ABA levels do not influence global expression of stored mRNA in dry seeds. However, the transcriptome after seed imbibition was related to endogenous ABA levels in both types of mutant. Endogenous ABA-regulated genes expressed in imbibed seeds included those encoding key ABA signaling factors and gibberellin-related components. In addition, cohorts of ABA-upregulated genes partially resembled those of dormant genes, whereas ABA-downregulated genes were partially overlapped with after-ripening-regulated genes. Bioinformatic analyses revealed that 6105 novel genes [non-Aradopsis Genome Initiative (AGI) transcriptional units (TUs)] were expressed from unannotated regions. Interestingly, approximately 97% of non-AGI TUs possibly encoded hypothetical non-protein-coding RNAs, including a large number of antisense RNAs. In dry and imbibed seeds, global expression profiles of non-AGI TUs were similar to those of AGI genes. For both non-AGI TUs and AGI code genes, we identified those that were regulated differently in embryo and endosperm tissues. Our results suggest that transcription in Arabidopsis seeds is more complex and dynamic than previously thought.
Authors: Liming Lai and Xijin Ge
Collection: Literature
